Organism: Saccharomyces cerevisiae S288C
EC: 1.5.1.7

## Function
Catalyzes the NAD(+)-dependent cleavage of saccharopine to L-lysine and 2-oxoglutarate.

## Reactions catalysed
Saccharopine + NAD + Water => NADH + Hydrogen Ion + Oxoglutaric acid + L-Lysine

Enzyme or complex: Saccharopine dehydrogenase [NAD(+), L-lysine-forming] (LYS1, UniProt P38998)